MNXR169363: reaction in the MetaNetX namespace

Reaction: 2 oxidized [2Fe-2S]-[ferredoxin] (MNXM1089881) + 2,2-dihydroxyspirilloxanthin (MNXM147703) + H2O (WATER) = 2 reduced [2Fe-2S]-[ferredoxin] (MNXM1089882) + 2-hydroxyspirilloxanthin (MNXM147729) + O2 (MNXM735438)
Not balanced or not checked.
Compounds:
- oxidized [2Fe-2S]-[ferredoxin] (MNXM1089881; rheaG:10000)
- 2,2-dihydroxyspirilloxanthin (MNXM147703; chebi:91228), C42H60O4, charge 0, SMILES COC(C)(C)C/C=C/C(C)=C/C=C/C(C)=C/C=C/C(C)=C/C=C/C=C(C)/C=C/C=C(C)/C=C/C=C(C)/C=C/C(O)(O)C(C)(C)OC
- H2O (WATER; mnx:WATER), H2O, charge 0, SMILES [H]O[H]
- reduced [2Fe-2S]-[ferredoxin] (MNXM1089882; rheaG:10001)
- 2-hydroxyspirilloxanthin (MNXM147729; chebi:91227), C42H60O3, charge 0, SMILES COC(C)(C)C/C=C/C(C)=C/C=C/C(C)=C/C=C/C(C)=C/C=C/C=C(C)/C=C/C=C(C)/C=C/C=C(C)/C=C/C(O)C(C)(C)OC
- O2 (MNXM735438; chebi:15379), O2, charge 0, SMILES O=O

The same reaction in each source database:
- Rhea 49344: 2-hydroxyspirilloxanthin + 2 reduced [2Fe-2S]-[ferredoxin] + O2 + 2 H(+) = 2,2-dihydroxyspirilloxanthin + 2 oxidized [2Fe-2S]-[ferredoxin] + H2O
